Caption: Model proposing the attenuation of the Ras-RAF-MEK-ERK pathway by small molecules that stabilize the inhibitory RAF/14-3-3 complex. (A) In unstimulated cells, RAF is sequestered by 14-3-3 proteins in the cytoplasm in an inactive conformation. After dephosphorylation of two serine residues (Ser233 and Ser259 in C-RAF), 14-3-3 dissociates from RAF, which can then be recruited to the plasma membrane by activated Ras. At the plasma membrane, RAF is itself activated and phosphorylates MEK. Via activating phosphorylation of ERK transcription factors such as Elk1, Ets and Sp1 stimulate genes whose expression leads to cell proliferation and, in cancers, to metastasis and angiogenesis. Furthermore, as the examples of Noonan syndrome and LEOPARD syndrome show, an overstimulation of this pathway can result in developmental defects. (B) The overactivation of the Ras-RAF-MEK-ERK pathway observed in many cancers and in developmental disorders can be neutralized by small molecules that stabilize the inhibitory RAF/14-3-3 complex, thereby preventing RAF plasma membrane recruitment by activated Ras.
Paper: Impaired Binding of 14-3-3 to C-RAF in Noonan Syndrome Suggests New Approaches in Diseases with Increased Ras Signaling . Manuela Molzan, et al. Mol Cell Biol. 2010 Oct;30(19):4698-4711. PMC2950525, F8
Pathway figure: Model proposing the attenuation of the Ras-RAF-MEK-ERK pathway by small molecules that stabilize the inhibitory RAF/14-3-3 complex
